Resistance mechanisms in the TRAIL signaling pathway
TRAIL receptor signaling and therapeutic option in bone tumors: the trap of the bone microenvironment. Gaëlle Picarda, et al. Am J Cancer Res. 2012;2(1):45-64. PMC3236571, F7

Resistance mechanisms in the TRAIL signaling pathway. Numerous resistance mechanisms developed by cancer cells have been described at different levels of the intrinsic and extrinsic TRAIL signaling pathways. DcRs: Decoy Receptors, DD: Death Domain, DED: Death Effector Domains, FADD: Fas-Associated protein with Death Domain, c-FLIP: cellular FLICE-inhibitory Protein, Bid: BH3-interacting domain death agonist, BCL-Xl: BCL-extra large, MCL1: Myeloid cell leukemia sequence 1, IAPs: inhibitors of apoptosis.

Text mining of the figure suggests these Homo sapiens genes: DCR, FADD, BAX, BCL2
